Compound: Convallamarogenin
KEGG compound C08891

Properties
- Formula: C27H42O4
- Exact mass: 430.3083
- Mol weight: 430.62

Classification
- Phytochemical compounds > Terpenoids > Steroids > Spirostan

Cross-references
- CAS: 16683-27-5
- PubChem: 11084
- ChEBI: 3863
- KNApSAcK: C00003568
- J-GLOBAL: J9.049B
